L-proline biosynthesis in Bradyrhizobium sp. (strain BTAi1 / ATCC BAA-1182)

Class: Amino-acid biosynthesis

Sub-pathway: L-glutamate 5-semialdehyde from L-glutamate
Step 1 of 2: Glutamate 5-kinase, gene proB (BBta_0422), UniProt A5E964, EC 2.7.2.11
  L-glutamate + ATP = L-glutamyl 5-phosphate + ADP [RHEA:14877]
  Location: Cytoplasm
  Function: Catalyzes the transfer of a phosphate group to glutamate to form L-glutamate 5-phosphate.
  Evidence for the pathway: by sequence model
Step 2 of 2: Gamma-glutamyl phosphate reductase, gene proA (BBta_0419), UniProt A5E961, EC 1.2.1.41
  L-glutamate 5-semialdehyde + phosphate + NADP(+) = L-glutamyl 5-phosphate + NADPH + H(+) [RHEA:19541]
  Location: Cytoplasm
  Function: Catalyzes the NADPH-dependent reduction of L-glutamate 5-phosphate into L-glutamate 5-semialdehyde and phosphate. The product spontaneously undergoes cyclization to form 1-pyrroline-5-carboxylate.
  Evidence for the pathway: by sequence model
